MNXR172160: alcohol dehydrogenase (nicotinoprotein)

Reaction: 4-(hydroxylamino)-N,N-dimethylaniline + phenylacetone = N,N-dimethyl-4-nitrosoaniline + 1-Phenylpropan-2-ol
Mass and charge balanced.
Compounds:
- 4-(hydroxylamino)-N,N-dimethylaniline (MNXM2616; chebi:59991), C8H12N2O, charge 0, SMILES CN(C)C1=CC=C(NO)C=C1
- phenylacetone (MNXM4774; chebi:52052), C9H10O, charge 0, SMILES CC(=O)CC1=CC=CC=C1
- N,N-dimethyl-4-nitrosoaniline (MNXM2697; chebi:59990), C8H10N2O, charge 0, SMILES CN(C)C1=CC=C(N=O)C=C1
- 1-Phenylpropan-2-ol (MNXM819682; sabiorkM:30070), C9H12O, charge 0, SMILES CC(O)CC1=CC=CC=C1
EC numbers: 1.1.99.36 (alcohol dehydrogenase (nicotinoprotein))

The same reaction in each source database:
- SABIO-RK 14270: N,N-Dimethyl-4-nitrosoaniline + 1-Phenylpropan-2-ol = 4-(Hydroxylamino)-N,N-dimethylaniline + 1-Phenylpropan-2-one
